Reaction: H2O + 1-Phosphatidyl-1D-myo-inositol 3,5-bisphosphate <-> Phosphate + 1-Phosphatidyl-1D-myo-inositol 5-phosphate (SABIO-RK)
MetaNetX Reaction: MNXR172097

Homo sapiens: phosphatidylinositol-3,5-bisphosphate 3-phosphatase (EC 3.1.3.95), MTM1 (Q13496). Source: Myotubularin regulates the function of the late endosome through the gram domain-phosphatidylinositol 3,5-bisphosphate interaction (PMID 14722070).
  - 1-Phosphatidyl-1D-myo-inositol 3,5-bisphosphate + H2O => Phosphate + 1-Phosphatidyl-1D-myo-inositol 5-phosphate; recombinant; pH 6, 37 °C; Km(1-Phosphatidyl-1D-myo-inositol 3,5-bisphosphate) 1.7e-05 M